C2cd2l (MGI:MGI:1919014)
GO-CAM causal activity model. Organism: Mus musculus.

Annotated activities:
- C2cd2l has insulin binding [PMID 24012759]
- C2cd2l acts causally upstream of or within positive regulation of insulin secretion involved in cellular response to glucose stimulus [PMID 24012759]
Other statements:
- C2cd2l (located in membrane) [PMID 24012759]